13,14-dihydro-15-ketoprostaglandin D2
Homo sapiens, Comparative Toxicogenomics Database, MeSH C034832

Interactions in context:
- 13,14-dihydro-15-ketoprostaglandin D2 binds to and results in increased activity of PTGDR protein (PMID 9579725)
- 13,14-dihydro-15-ketoprostaglandin D2 inhibits the reaction [Prostaglandin D2 binds to PTGDR protein] (PMID 9579725)
- 13,14-dihydro-15-ketoprostaglandin D2 binds to and results in increased activity of PTGDR2 protein (PMID 16256979)
- ramatroban inhibits the reaction [13,14-dihydro-15-ketoprostaglandin D2 binds to and results in increased activity of PTGDR2 protein] (PMID 16256979)

Effects on cell and tissue processes:
- 13,14-dihydro-15-ketoprostaglandin D2 binds to and results in increased cAMP biosynthetic process, in HEK293 Cells (PMID 9579725)
